A compound

[Properties]
- Formula: C6H5N5O
- Exact mass: 163.0494
- Mol weight: 163.14

[Reactions]
- this compound + H2O <=> 2,4-Dihydroxypteridine + Ammonia (R02815, EC 3.5.4.11)
- this compound + Oxygen <=> Isoxanthopterin (R02816, EC 1.17.3.1)

Name of this compound: Pterin
KEGG compound C00715
Also called: 2-Amino-4-oxopteridine; 2-Amino-4-hydroxypteridine

[Cross-references]
- CAS: 2236-60-4
- PubChem: 3981
- PDB-CCD: PE0[PDBj]
- NIKKAJI: J38.136E
